Organism: Cupriavidus necator (strain ATCC 17699 / DSM 428 / KCTC 22496 / NCIMB 10442 / H16 / Stanier 337) (Ralstonia eutropha)

Sub-pathway: D-alanine from L-alanine
Step 1 of 1: Alanine racemase, gene alr (H16_A2113), UniProt Q0K9V9, EC 5.1.1.1
  L-alanine = D-alanine [RHEA:20249]
  Cofactors: pyridoxal 5'-phosphate
  Evidence for the pathway: by sequence model

Pathway: D-alanine biosynthesis (amino-acid biosynthesis) in Cupriavidus necator (strain ATCC 17699 / DSM 428 / KCTC 22496 / NCIMB 10442 / H16 / Stanier 337) (Ralstonia eutropha).
